Organism: Mus musculus

Receptors in cell-cell communication lists:
1. Ccr6 (C-C chemokine receptor type 6): listed by Baccin 2020, Cain 2020, CellChatDB v2, CellTalkDB, ConnectomeDB2025, LIANA mouse consensus, NicheNet v1, OmniPath ligrecextra, Skelly 2018, Yuzwa 2016; CCL signalling; secreted signaling; KEGG: mmu04060; inferred from the human pair; stimulation; Chemokine; secreted ligand; curators' verdict: not expressed; PMID 24218476, 10521347, 12081481, 9169459, 9223454, 9294137, 11035086, 12964882, 22633458, 10498628, 10699158, 32541785, 10488147
2. Cxcr3 (C-X-C chemokine receptor type 3): listed by Baccin 2020, Cain 2020, CellTalkDB, ConnectomeDB2025, LIANA mouse consensus, NicheNet v1, OmniPath ligrecextra, Skelly 2018; inferred from the human pair; stimulation; Chemokine; secreted ligand; curators' verdict: not expressed; PMID 10556837, 9660793
3. Adra2a (Alpha-2A adrenergic receptor): listed by LIANA mouse consensus, NicheNet v1, OmniPath ligrecextra; predicted; PMID 32196115
4. Mtnr1a (Melatonin receptor type 1A): listed by LIANA mouse consensus, NicheNet v1, OmniPath ligrecextra; predicted; PMID 32196115
5. Ackr4 (Atypical chemokine receptor 4): listed by ConnectomeDB2025, LIANA mouse consensus; PMID 32480426, 32533638
6. Grm7 (Metabotropic glutamate receptor 7): listed by LIANA mouse consensus, NicheNet v1; predicted
7. Ackr3 (Atypical chemokine receptor 3): listed by NicheNet v1; predicted
8. Adora1 (Adenosine receptor A1): listed by NicheNet v1; predicted
9. Adora3 (Adenosine receptor A3): listed by NicheNet v1; predicted
10. Adra2b (Alpha-2B adrenergic receptor): listed by NicheNet v1; predicted
11. Adra2c (Alpha-2C adrenergic receptor): listed by NicheNet v1; predicted
12. Agtr2 (Type-2 angiotensin II receptor): listed by NicheNet v1; predicted
13. Aplnr (Apelin receptor): listed by NicheNet v1; predicted
14. Bdkrb1 (B1 bradykinin receptor): listed by NicheNet v1; predicted
15. Bdkrb2 (B2 bradykinin receptor): listed by NicheNet v1; predicted
16. C3ar1 (C3a anaphylatoxin chemotactic receptor): listed by NicheNet v1; predicted
17. C5ar1 (C5a anaphylatoxin chemotactic receptor 1): listed by NicheNet v1; predicted
18. Casr (Extracellular calcium-sensing receptor): listed by NicheNet v1; predicted
19. Ccr1 (C-C chemokine receptor type 1): listed by NicheNet v1; predicted
20. Ccr10 (C-C chemokine receptor type 10): listed by NicheNet v1; predicted
21. Ccr2 (C-C chemokine receptor type 2): listed by NicheNet v1; predicted
22. Ccr3 (Probable C-C chemokine receptor type 3): listed by NicheNet v1; predicted
23. Ccr4 (C-C chemokine receptor type 4): listed by NicheNet v1; predicted
24. Ccr5 (C-C chemokine receptor type 5): listed by NicheNet v1; predicted
25. Ccr7 (C-C chemokine receptor type 7): listed by NicheNet v1; predicted
26. Ccr8 (C-C chemokine receptor type 8): listed by NicheNet v1; predicted
27. Ccr9 (C-C chemokine receptor type 9): listed by NicheNet v1; predicted
28. Chrm2 (Muscarinic acetylcholine receptor M2): listed by NicheNet v1; predicted
29. Chrm4 (Muscarinic acetylcholine receptor M4): listed by NicheNet v1; predicted
30. Cnr1 (Cannabinoid receptor 1): listed by NicheNet v1; predicted
31. Cnr2 (Cannabinoid receptor 2): listed by NicheNet v1; predicted
32. Cxcr1 (C-X-C chemokine receptor type 1): listed by NicheNet v1; predicted
33. Cxcr2 (C-X-C chemokine receptor type 2): listed by NicheNet v1; predicted
34. Cxcr4 (C-X-C chemokine receptor type 4): listed by NicheNet v1; predicted
35. Cxcr5 (C-X-C chemokine receptor type 5): listed by NicheNet v1; predicted
36. Cxcr6 (C-X-C chemokine receptor type 6): listed by NicheNet v1; predicted
37. Drd2 (Dopamine receptor D2): listed by NicheNet v1; predicted
38. Drd3 (Dopamine receptor D3): listed by NicheNet v1; predicted
39. Drd4 (Dopamine receptor D4): listed by NicheNet v1; predicted
40. Fpr1 (N-formyl peptide receptor 1): listed by NicheNet v1; predicted
41. Fpr2 (Formyl peptide receptor 2): listed by NicheNet v1; predicted
42. G5E8D5: listed by OmniPath ligrecextra; PMID 32196115
43. Gabbr1 (Gamma-aminobutyric acid type B receptor subunit 1): listed by NicheNet v1; predicted
44. Gabbr2 (Gamma-aminobutyric acid type B receptor subunit 2): listed by NicheNet v1; predicted
45. Galr1 (Galanin receptor type 1): listed by NicheNet v1; predicted
46. Galr2 (Galanin receptor type 2): listed by NicheNet v1; predicted
47. Galr3 (Galanin receptor type 3): listed by NicheNet v1; predicted
48. Gper1 (G protein-coupled estrogen receptor 1): listed by NicheNet v1; predicted
49. Gpr17 (Uracil nucleotide/cysteinyl leukotriene receptor): listed by NicheNet v1; predicted
50. Gpr18 (N-arachidonyl glycine receptor): listed by NicheNet v1; predicted
51. Gpr55 (G protein-coupled receptor 55): listed by NicheNet v1; predicted
52. Grm2 (Metabotropic glutamate receptor 2): listed by NicheNet v1; predicted
53. Grm3 (Metabotropic glutamate receptor 3): listed by NicheNet v1; predicted
54. Grm4 (Metabotropic glutamate receptor 4): listed by NicheNet v1; predicted
55. Grm6 (Metabotropic glutamate receptor 6): listed by NicheNet v1; predicted
56. Grm8 (Metabotropic glutamate receptor 8): listed by NicheNet v1; predicted
57. Hcar1 (Hydroxycarboxylic acid receptor 1): listed by NicheNet v1; predicted
58. Hcar2 (Hydroxycarboxylic acid receptor 2): listed by NicheNet v1; predicted
59. Hrh3 (Histamine H3 receptor): listed by NicheNet v1; predicted
60. Hrh4 (Histamine H4 receptor): listed by NicheNet v1; predicted
61. Htr1a (5-hydroxytryptamine receptor 1A): listed by NicheNet v1; predicted
62. Htr1b (5-hydroxytryptamine receptor 1B): listed by NicheNet v1; predicted
63. Htr1d (5-hydroxytryptamine receptor 1D): listed by NicheNet v1; predicted
64. Htr1f (5-hydroxytryptamine receptor 1F): listed by NicheNet v1; predicted
65. Htr5a (5-hydroxytryptamine receptor 5A): listed by NicheNet v1; predicted
66. Lpar1 (Lysophosphatidic acid receptor 1): listed by NicheNet v1; predicted
67. Lpar2 (Lysophosphatidic acid receptor 2): listed by NicheNet v1; predicted
68. Lpar3 (Lysophosphatidic acid receptor 3): listed by NicheNet v1; predicted
69. Lpar5 (Lysophosphatidic acid receptor 5): listed by NicheNet v1; predicted
70. Mchr1 (Melanin-concentrating hormone receptor 1): listed by NicheNet v1; predicted
71. Mtnr1b (Melatonin receptor type 1B): listed by NicheNet v1; predicted
72. Nmur1 (Neuromedin-U receptor 1): listed by NicheNet v1; predicted
73. Nmur2 (Neuromedin-U receptor 2): listed by NicheNet v1; predicted
74. Npbwr1 (Neuropeptides B/W receptor type 1): listed by NicheNet v1; predicted
75. Npy1r (Neuropeptide Y receptor type 1): listed by NicheNet v1; predicted
76. Npy2r (Neuropeptide Y receptor type 2): listed by NicheNet v1; predicted
77. Npy4r (Neuropeptide Y receptor type 4): listed by NicheNet v1; predicted
78. Npy5r (Neuropeptide Y receptor type 5): listed by NicheNet v1; predicted
79. Oprd1 (Delta-type opioid receptor): listed by NicheNet v1; predicted
80. Oprk1 (Kappa-type opioid receptor): listed by NicheNet v1; predicted
81. Oprl1 (Nociceptin receptor): listed by NicheNet v1; predicted
82. Oprm1 (Mu-type opioid receptor): listed by NicheNet v1; predicted
83. Oxgr1 (2-oxoglutarate receptor 1): listed by NicheNet v1; predicted
84. P2ry12 (P2Y purinoceptor 12): listed by NicheNet v1; predicted
85. P2ry13 (P2Y purinoceptor 13): listed by NicheNet v1; predicted
86. P2ry14 (P2Y purinoceptor 14): listed by NicheNet v1; predicted
87. P2ry4 (P2Y purinoceptor 4): listed by NicheNet v1; predicted
88. Ptgdr2 (Prostaglandin D2 receptor 2): listed by NicheNet v1; predicted
89. Ptger3 (Prostaglandin E2 receptor EP3 subtype): listed by NicheNet v1; predicted
90. Rxfp3 (Relaxin-3 receptor 1): listed by NicheNet v1; predicted
91. Rxfp4 (Relaxin-3 receptor 2): listed by NicheNet v1; predicted
92. S1pr1 (Sphingosine 1-phosphate receptor 1): listed by NicheNet v1; predicted
93. S1pr2 (Sphingosine 1-phosphate receptor 2): listed by NicheNet v1; predicted
94. S1pr3 (Sphingosine 1-phosphate receptor 3): listed by NicheNet v1; predicted
95. S1pr4 (Sphingosine 1-phosphate receptor 4): listed by NicheNet v1; predicted
96. S1pr5 (Sphingosine 1-phosphate receptor 5): listed by NicheNet v1; predicted
97. Sstr1 (Somatostatin receptor type 1): listed by NicheNet v1; predicted
98. Sstr2 (Somatostatin receptor type 2): listed by NicheNet v1; predicted
99. Sstr3 (Somatostatin receptor type 3): listed by NicheNet v1; predicted
100. Sstr4 (Somatostatin receptor type 4): listed by NicheNet v1; predicted
101. Sstr5 (Somatostatin receptor type 5): listed by NicheNet v1; predicted
102. Sucnr1 (Succinate receptor 1): listed by NicheNet v1; predicted
103. Tas2r108: listed by NicheNet v1; predicted
104. Tas2r114 (Taste receptor type 2 member 114): listed by NicheNet v1; predicted
105. Tas2r118: listed by NicheNet v1; predicted
106. Tas2r119 (Taste receptor type 2 member 119): listed by NicheNet v1; predicted
107. Tas2r120 (Taste receptor type 2 member 120): listed by NicheNet v1; predicted
108. Tas2r121: listed by NicheNet v1; predicted
109. Tas2r126: listed by NicheNet v1; predicted
110. Tas2r130: listed by NicheNet v1; predicted
111. Tas2r135 (Taste receptor type 2 member 135): listed by NicheNet v1; predicted
112. Tas2r136 (Taste receptor type 2 member 136): listed by NicheNet v1; predicted
113. Tas2r137: listed by NicheNet v1; predicted
114. Tas2r138: listed by NicheNet v1; predicted
115. Tas2r139: listed by NicheNet v1; predicted
116. Tas2r140 (Taste receptor type 2 member 140): listed by NicheNet v1; predicted
117. Tas2r144: listed by NicheNet v1; predicted

Ligand: Ccl20
Protein name: C-C motif chemokine 20